Curated chemical-gene interactions, Comparative Toxicogenomics Database
Organism: Ovis aries

Interactions in context:
- PTGS1 protein affects the metabolism of and results in increased activity of the compound (PMID 15885895)

Compound: 3-aminobenzanthrone (MeSH C475568)
